Bhalla2004_MAPK_network_2003 (BioModels MODEL9081220742) (part 2 of 4)

Publication: PMID 15298883

30. Gq_slash_Glu_minus_bind_minus_Rec_minus_Gq: Glu [geometry] + Gq_slash_Rec_minus_Gq [geometry] <=> Gq_slash_Rec_minus_Glu_minus_Gq [geometry]
   rate = kf * Glu * Gq_slash_Rec_minus_Gq - kb * Gq_slash_Rec_minus_Glu_minus_Gq
   with kf = 1.68e-11 litre^2 10^-6 mole^-1 second^-1, kb = 1e-13 litre second^-1
   From Fay et al kb3 = kb = 1.06e-3 which is rather slow. k+1 = kf = 2.8e7 /M/sec= 4.67e-5/sec use 5e-5. However, the Kd from Martin et al may be more appropriate, as this is Glu not the system from Fay. kf = 2.8e-5, kb = 10 Let us compromise. since we have the Fay model, keep kf = k+1 = 2.8e-5. But kb (k-3) is .01 * k-1 from Fay. Scaling by .01, kb = .01 * 10 = 0.1
31. Gq_slash_Activate_minus_Gq: Gq_slash_Rec_minus_Glu_minus_Gq [geometry] <=> G_star_GTP [geometry] + BetaGamma [geometry] + Gq_slash_Rec_minus_Glu [geometry]
   rate = kf * Gq_slash_Rec_minus_Glu_minus_Gq - kb * G_star_GTP * BetaGamma * Gq_slash_Rec_minus_Glu
   with kf = 1e-14 litre second^-1, kb = 0 litre^3 10^-6 mole^-2 second^-1
   This is the kcat==k3 stage of the Rec-Glu ezymatic activation of Gq. From Berstein et al actiation is at .35 - 0.7/min From Fay et al Biochem 30 5066-5075 1991 kf = .01/sec From Nakamura et al J physiol Lond 474:1 35-41 1994 see time courses. Also (Berstein) 15-40% of gprot is in GTP-bound form on stim.
32. Gq_slash_Rec_minus_bind_minus_Gq: Gq_slash_G_minus_GDP [geometry] + Gq_slash_mGluR [geometry] <=> Gq_slash_Rec_minus_Gq [geometry]
   rate = kf * Gq_slash_G_minus_GDP * Gq_slash_mGluR - kb * Gq_slash_Rec_minus_Gq
   with kf = 6e-13 litre^2 10^-6 mole^-1 second^-1, kb = 1e-12 litre second^-1
   Lets try out the same kinetics as the Rec-Glu-bind-Gq This is much too forward. We know that the steady-state amount of Rec-Gq should be 40% of the total amount of receptor. This is for a different receptor, still we can try to match the value. kf = 1e-6 and kb = 1 give 0.333:0.8 which is pretty close.
33. Gq_slash_Antag_minus_bind_minus_Rec_minus_Gq: Gq_slash_Rec_minus_Gq [geometry] + Gq_slash_mGluRAntag [geometry] <=> Gq_slash_Blocked_minus_rec_minus_Gq [geometry]
   rate = kf * Gq_slash_Rec_minus_Gq * Gq_slash_mGluRAntag - kb * Gq_slash_Blocked_minus_rec_minus_Gq
   with kf = 6e-11 litre^2 10^-6 mole^-1 second^-1, kb = 1e-14 litre second^-1
   The rate consts give a total binding affinity of only
34. Ras_minus_act_minus_craf: MAPK_slash_craf_minus_1_star_ [geometry] + Ras_slash_GTP_minus_Ras [geometry] <=> MAPK_slash_Raf_minus_GTP_minus_Ras_star_ [geometry]
   rate = kf * MAPK_slash_craf_minus_1_star_ * Ras_slash_GTP_minus_Ras - kb * MAPK_slash_Raf_minus_GTP_minus_Ras_star_
   with kf = 2.4e-11 litre^2 10^-6 mole^-1 second^-1, kb = 5e-13 litre second^-1
   Assume the binding is fast and limited only by the amount of Ras* available. So kf=kb/[craf-1] If kb is 1/sec, then kf = 1/0.2 uM = 1/(0.2 * 6e5) = 8.3e-6 Later: Raise it by 10 X to 4e-5 From Hallberg et al JBC 269:6 3913-3916 1994, 3% of cellular Raf is complexed with Ras. So we raise kb 4x to 4 This step needed to memb-anchor and activate Raf: Leevers et al Nature 369 411-414 (I don\'t....
35. Ras_slash_bg_minus_act_minus_GEF: BetaGamma [geometry] + Ras_slash_inact_minus_GEF [geometry] <=> Ras_slash_GEF_minus_Gprot_minus_bg [geometry]
   rate = kf * BetaGamma * Ras_slash_inact_minus_GEF - kb * Ras_slash_GEF_minus_Gprot_minus_bg
   with kf = 6e-12 litre^2 10^-6 mole^-1 second^-1, kb = 1e-12 litre second^-1
   SoS/GEF is present at 50 nM ie 3e4/cell. BetaGamma maxes out at 9e4. Assume we have 1/3 of the GEF active when the BetaGamma is 1.5e4. so 1e4 * kb = 2e4 * 1.5e4 * kf, so kf/kb = 3e-5. The rate of this equil should be reasonably fast, say 1/sec
36. Ras_slash_dephosph_minus_GEF: Ras_slash_GEF_star_ [geometry] <=> Ras_slash_inact_minus_GEF [geometry]
   rate = kf * Ras_slash_GEF_star_ - kb * Ras_slash_inact_minus_GEF
   with kf = 1e-12 litre second^-1, kb = 0 litre second^-1
37. Ras_slash_Ras_minus_intrinsic_minus_GTPase: Ras_slash_GTP_minus_Ras [geometry] <=> Ras_slash_GDP_minus_Ras [geometry]
   rate = kf * Ras_slash_GTP_minus_Ras - kb * Ras_slash_GDP_minus_Ras
   with kf = 1e-16 litre second^-1, kb = 0 litre second^-1
   This is extremely slow (1e-4), but it is significant as so little GAP actually gets complexed with it that the total GTP turnover rises only by 2-3 X (see Gibbs et al, JBC 265(33) 20437-20422) and Eccleston et al JBC 268(36) 27012-27019 kf = 1e-4
38. Ras_slash_dephosph_minus_GAP: Ras_slash_GAP_star_ [geometry] <=> Ras_slash_GAP [geometry]
   rate = kf * Ras_slash_GAP_star_ - kb * Ras_slash_GAP
   with kf = 1e-13 litre second^-1, kb = 0 litre second^-1
   Assume a reasonably good rate for dephosphorylating it, 1/sec
39. Ras_slash_CaM_minus_bind_minus_GEF: Ras_slash_inact_minus_GEF [geometry] + CaM_minus_Ca4 [geometry] <=> Ras_slash_CaM_minus_GEF [geometry]
   rate = kf * Ras_slash_inact_minus_GEF * CaM_minus_Ca4 - kb * Ras_slash_CaM_minus_GEF
   with kf = 6e-11 litre^2 10^-6 mole^-1 second^-1, kb = 1e-12 litre second^-1
   We have no numbers for this. It is probably between the two extremes represented by the CaMKII phosph states, and I have used guesses based on this. kf=1e-4 kb=1 The reaction is based on Farnsworth et al Nature 376 524-527 1995
40. Ras_slash_dephosph_minus_inact_minus_GEF_star_: Ras_slash_inact_minus_GEF_star_ [geometry] <=> Ras_slash_inact_minus_GEF [geometry]
   rate = kf * Ras_slash_inact_minus_GEF_star_ - kb * Ras_slash_inact_minus_GEF
   with kf = 1e-12 litre second^-1, kb = 0 litre second^-1
41. EGFR_slash_act_EGFR: EGFR_slash_EGFR [geometry] + EGFR_slash_EGF [geometry] <=> EGFR_slash_L_dot_EGFR [geometry]
   rate = kf * EGFR_slash_EGFR * EGFR_slash_EGF - kb * EGFR_slash_L_dot_EGFR
   with kf = 4.2e-12 litre^2 10^-6 mole^-1 second^-1, kb = 2.5e-13 litre second^-1
   Affinity of EGFR for EGF is complex: depends on [EGFR]. We\'ll assume fixed [EGFR] and use exptal affinity ~20 nM (see Sherrill and Kyte Biochem 1996 35 5705-5718, Berkers et al JBC 266:2 922-927 1991, Sorokin et al JBC 269:13 9752-9759 1994). Tau =~2 min (Davis et al JBC 263:11 5373-5379 1988) or Berkers Kass = 6.2e5/M/sec, Kdiss=3.5e-4/sec. Sherrill and Kyte have Hill Coeff=1.7
42. EGFR_slash_dephosph_Shc: EGFR_slash_SHC_star_ [geometry] <=> EGFR_slash_SHC [geometry]
   rate = kf * EGFR_slash_SHC_star_ - kb * EGFR_slash_SHC
   with kf = 1.6667e-15 litre second^-1, kb = 0 litre second^-1
   Time course of decline of phosph is 20 min. Part of this is the turnoff time of the EGFR itself. Lets assume a tau of 10 min for this dephosph. It may be wildly off.
43. EGFR_slash_Internalize: EGFR_slash_L_dot_EGFR [geometry] <=> EGFR_slash_Internal_L_dot_EGFR [geometry]
   rate = kf * EGFR_slash_L_dot_EGFR - kb * EGFR_slash_Internal_L_dot_EGFR
   with kf = 2e-15 litre second^-1, kb = 3.3e-16 litre second^-1
   See Helin and Beguinot JBC 266:13 1991 pg 8363-8368. In Fig 3 they have internalization tau about 10 min, equil at about 20% EGF available. So kf = 4x kb, and 1/(kf + kb) = 600 sec so kb = 1/3K = 3.3e-4, and kf = 1.33e-3. This doesn\'t take into account the unbound receptor, so we need to push the kf up a bit, to 0.002
44. Sos_slash_Shc_bind_Sos_dot_Grb2: Sos_slash_Sos_dot_Grb2 [geometry] + EGFR_slash_SHC_star_ [geometry] <=> Shc_star__dot_Sos_dot_Grb2 [geometry]
   rate = kf * Sos_slash_Sos_dot_Grb2 * EGFR_slash_SHC_star_ - kb * Shc_star__dot_Sos_dot_Grb2
   with kf = 4.9998e-13 litre^2 10^-6 mole^-1 second^-1, kb = 1e-13 litre second^-1
   Sasaoka et al JBC 269:51 pp 32621 1994, table on pg 32623 indicates that this pathway accounts for about 50% of the GEF activation. (88% - 39%). Error is large, about 20%. Fig 1 is most useful in constraining rates. Chook et al JBC 271:48 pp 30472, 1996 say that the Kd is 0.2 uM for Shc binding to EGFR. The Kd for Grb direct binding is 0.7, so we\'ll ignore it.
45. Sos_slash_Grb2_bind_Sos_star_: Sos_slash_Sos_star_ [geometry] + Sos_slash_Grb2 [geometry] <=> Sos_slash_Sos_star__dot_Grb2 [geometry]
   rate = kf * Sos_slash_Sos_star_ * Sos_slash_Grb2 - kb * Sos_slash_Sos_star__dot_Grb2
   with kf = 2.50002e-14 litre^2 10^-6 mole^-1 second^-1, kb = 1.68e-14 litre second^-1
   Same rates as Grb2_bind_Sos: Porfiri and McCormick JBC 271:10 pp 5871 1996 show that the binding is not affected by the phosph.
46. Sos_slash_dephosph_Sos: Sos_slash_Sos_star_ [geometry] <=> Sos_slash_Sos [geometry]
   rate = kf * Sos_slash_Sos_star_ - kb * Sos_slash_Sos
   with kf = 1e-15 litre second^-1, kb = 0 litre second^-1
   The only clue I have to these rates is from the time courses of the EGF activation, which is around 1 to 5 min. The dephosph would be expected to be of the same order, perhaps a bit longer. Lets use 0.002 which is about 8 min. Sep 17: The transient activation curve matches better with kf = 0.001
47. Sos_slash_Grb2_bind_Sos: Sos_slash_Grb2 [geometry] + Sos_slash_Sos [geometry] <=> Sos_slash_Sos_dot_Grb2 [geometry]
   rate = kf * Sos_slash_Grb2 * Sos_slash_Sos - kb * Sos_slash_Sos_dot_Grb2
   with kf = 2.50002e-14 litre^2 10^-6 mole^-1 second^-1, kb = 1.68e-14 litre second^-1
   As there are 2 SH3 domains, this reaction could be 2nd order. I have a Kd of 22 uM from peptide binding (Lemmon et al JBC 269:50 pg 31653). However, Chook et al JBC 271:48 pg30472 say it is 0.4uM with purified proteins, so we believe them. They say it is 1:1 binding.
48. PLC_g_slash_Ca_act_PLC_g: PLC_g_slash_PLC_g [geometry] + Ca [geometry] <=> PLC_g_slash_Ca_dot_PLC_g [geometry]
   rate = kf * PLC_g_slash_PLC_g * Ca - kb * PLC_g_slash_Ca_dot_PLC_g
   with kf = 1.8e-10 litre^2 10^-6 mole^-1 second^-1, kb = 1e-11 litre second^-1
   Nice curves from Homma et al JBC 263:14 6592-6598 1988 Fig 5c. The activity falls above 10 uM, but that is too high to reach physiologically anyway, so we\'ll ignore the higher pts and match the lower ones only. Half-max at 1 uM. But Wahl et al JBC 267:15 10447-10456 1992 have half-max at 56 nM which is what I\'ll use.
49. PLC_g_slash_Ca_act_PLC_g_star_: Ca [geometry] + PLC_g_slash_PLC_G_star_ [geometry] <=> PLC_g_slash_Ca_dot_PLC_g_star_ [geometry]
   rate = kf * Ca * PLC_g_slash_PLC_G_star_ - kb * PLC_g_slash_Ca_dot_PLC_g_star_
   with kf = 1.2e-11 litre^2 10^-6 mole^-1 second^-1, kb = 1e-11 litre second^-1
   Again, we refer to Homma et al and Wahl et al, for preference using Wahl. Half-Max of the phosph form is at 316 nM. Use kb of 10 as this is likely to be pretty fast. Did some curve comparisons, and instead of 316 nM giving a kf of 5.27e-5, we will use 8e-5 for kf. 16 Sep 97. As we are now phosphorylating the Ca-bound form, equils have shifted. kf should now be 2e-5 to match the curves.
50. PLC_g_slash_dephosph_PLC_g: PLC_g_slash_Ca_dot_PLC_g_star_ [geometry] <=> PLC_g_slash_Ca_dot_PLC_g [geometry]
   rate = kf * PLC_g_slash_Ca_dot_PLC_g_star_ - kb * PLC_g_slash_Ca_dot_PLC_g
   with kf = 5e-14 litre second^-1, kb = 0 litre second^-1
51. CaMKII_slash_CaMKII_minus_bind_minus_CaM: CaM_minus_Ca4 [geometry] + CaMKII_slash_CaMKII [geometry] <=> CaMKII_slash_CaMKII_minus_CaM [geometry]
   rate = kf * CaM_minus_Ca4 * CaMKII_slash_CaMKII - kb * CaMKII_slash_CaMKII_minus_CaM
   with kf = 4.99998e-11 litre^2 10^-6 mole^-1 second^-1, kb = 5e-12 litre second^-1
   This is tricky. There is some cooperativity here arising from interactions between the subunits of the CAMKII holoenzyme. However, the stoichiometry is 1. Kb/Kf = 6e4 #/cell. Rate is fast (see Hanson et al Neuron 12 943-956 1994) so lets say kb = 10. This gives kf = 1.6667e-4 H&S AnnRev Biochem 92 give tau for dissoc as 0.2 sec at low Ca, 0.4 at high. Low Ca = 100 nM = physiol.
52. CaMKII_slash_CaMK_minus_thr286_minus_bind_minus_CaM: CaMKII_slash_CaMKII_minus_thr286 [geometry] + CaM_minus_Ca4 [geometry] <=> CaMKII_slash_CaMKII_minus_thr286_star__minus_CaM [geometry]
   rate = kf * CaMKII_slash_CaMKII_minus_thr286 * CaM_minus_Ca4 - kb * CaMKII_slash_CaMKII_minus_thr286_star__minus_CaM
   with kf = 1.0002e-09 litre^2 10^-6 mole^-1 second^-1, kb = 1e-13 litre second^-1
   Affinity is up 1000X. Time to release is about 20 sec, so the kb is OK at 0.1 This makes Kf around 1.6666e-3
53. CaMKII_slash_basal_minus_activity: CaMKII_slash_CaMKII [geometry] <=> CaMKII_slash_CaMKII_minus_thr286 [geometry]
   rate = kf * CaMKII_slash_CaMKII - kb * CaMKII_slash_CaMKII_minus_thr286
   with kf = 3e-15 litre second^-1, kb = 0 litre second^-1
   This reaction represents one of the big unknowns in CaMK-II biochemistry: what maintains the basal level of phosphorylation on thr 286 ? See Hanson and Schulman Ann Rev Biochem 1992 61:559-601, specially pg 580, for review. I have not been able to find any compelling mechanism in the literature, but fortunately the level of basal activity is well documented.
54. CaM_slash_CaM_minus_TR2_minus_bind_minus_Ca: CaM_slash_CaM [geometry] + 2 Ca [geometry] <=> CaM_minus_TR2_minus_Ca2 [geometry]
   rate = kf * CaM_slash_CaM * Ca^2 - kb * CaM_minus_TR2_minus_Ca2
   with kf = 7.2e-11 litre^3 10^-6 mole^-2 second^-1, kb = 7.2e-11 litre second^-1
   Lets use the fast rate consts here. Since the rates are so different, I am not sure whether the order is relevant. These correspond to the TR2C fragment. We use the Martin et al rates here, plus the Drabicowski binding consts. All are scaled by 3X to cell temp. kf = 2e-10 kb = 72 Stemmer & Klee: K1=.9, K2=1.1. Assume 1.0uM for both. kb/kf=3.6e11. If kb=72, kf = 2e-10 (Exactly the same !)....
55. CaM_slash_CaM_minus_TR2_minus_Ca2_minus_bind_minus_Ca: CaM_minus_TR2_minus_Ca2 [geometry] + Ca [geometry] <=> CaM_minus_Ca3 [geometry]
   rate = kf * CaM_minus_TR2_minus_Ca2 * Ca - kb * CaM_minus_Ca3
   with kf = 3.6e-12 litre^2 10^-6 mole^-1 second^-1, kb = 1e-11 litre second^-1
   K3 = 21.5, K4 = 2.8. Assuming that the K4 step happens first, we get kb/kf = 2.8 uM = 1.68e6 so kf =6e-6 assuming kb = 10
56. CaM_slash_CaM_minus_Ca3_minus_bind_minus_Ca: CaM_minus_Ca3 [geometry] + Ca [geometry] <=> CaM_minus_Ca4 [geometry]
   rate = kf * CaM_minus_Ca3 * Ca - kb * CaM_minus_Ca4
   with kf = 4.65e-13 litre^2 10^-6 mole^-1 second^-1, kb = 1e-11 litre second^-1
   Use K3 = 21.5 uM here from Stemmer and Klee table 3. kb/kf =21.5 * 6e5 so kf = 7.75e-7, kb = 10
57. CaM_slash_neurogranin_minus_bind_minus_CaM: CaM_slash_neurogranin [geometry] + CaM_slash_CaM [geometry] <=> CaM_slash_neurogranin_minus_CaM [geometry]
   rate = kf * CaM_slash_neurogranin * CaM_slash_CaM - kb * CaM_slash_neurogranin_minus_CaM
   with kf = 3e-13 litre^2 10^-6 mole^-1 second^-1, kb = 1e-12 litre second^-1
   Surprisingly, no direct info on rates from neurogranin at this time. These rates are based on GAP-43 binding studies. As GAP-43 and neurogranin share near identity in the CaM/PKC binding regions, and also similarity in phosph and dephosph rates, I am borrowing GAP-43 kinetic info. See Alexander et al JBC 262:13 6108-6113 1987
58. CaM_slash_dephosph_minus_neurogranin: CaM_slash_neurogranin_star_ [geometry] <=> CaM_slash_neurogranin [geometry]
   rate = kf * CaM_slash_neurogranin_star_ - kb * CaM_slash_neurogranin
   with kf = 5e-15 litre second^-1, kb = 0 litre second^-1
   This is put in to keep the basal levels of neurogranin* experimentally reasonable. From various papers, specially Ramakers et al JBC 270:23 1995 13892-13898, it looks like the basal level of phosph is between 20 and 40%. I est around 25 % The kf of 0.005 gives around this level at basal PKC activity levels of 0.1 uM active PKC.
59. PP1_slash_Inact_minus_PP1: PP1_slash_I1_star_ [geometry] + PP1_minus_active [geometry] <=> PP1_slash_PP1_minus_I1_star_ [geometry]
   rate = kf * PP1_slash_I1_star_ * PP1_minus_active - kb * PP1_slash_PP1_minus_I1_star_
   with kf = 4.9998e-10 litre^2 10^-6 mole^-1 second^-1, kb = 1e-13 litre second^-1
   K inhib = 1nM from Cohen Ann Rev Bioch 1989, 4 nM from Foukes et al Assume 2 nM. kf /kb = 8.333e-4
60. PP1_slash_dissoc_minus_PP1_minus_I1: PP1_slash_PP1_minus_I1 [geometry] <=> PP1_minus_active [geometry] + PP1_slash_I1 [geometry]
   rate = kf * PP1_slash_PP1_minus_I1 - kb * PP1_minus_active * PP1_slash_I1
   with kf = 1e-12 litre second^-1, kb = 0 litre^2 10^-6 mole^-1 second^-1
   Let us assume that the equil in this case is very far over to the right. This is probably safe.
61. PP2B_slash_Ca_minus_bind_minus_CaNAB_minus_Ca2: 2 Ca [geometry] + PP2B_slash_CaNAB_minus_Ca2 [geometry] <=> CaNAB_minus_Ca4 [geometry]
   rate = kf * Ca^2 * PP2B_slash_CaNAB_minus_Ca2 - kb * CaNAB_minus_Ca4
   with kf = 3.6e-12 litre^3 10^-6 mole^-2 second^-1, kb = 1e-12 litre second^-1
   This process is probably much more complicated and involves CaM. However, as I can\'t find detailed info I am bundling this into a single step. Based on Steemer and Klee pg 6863, the Kact is 0.5 uM. kf/kb = 1/(0.5 * 6e5)^2 = 1.11e-11
62. PP2B_slash_Ca_minus_bind_minus_CaNAB: PP2B_slash_CaNAB [geometry] + 2 Ca [geometry] <=> PP2B_slash_CaNAB_minus_Ca2 [geometry]
   rate = kf * PP2B_slash_CaNAB * Ca^2 - kb * PP2B_slash_CaNAB_minus_Ca2
   with kf = 1.0008e-08 litre^3 10^-6 mole^-2 second^-1, kb = 1e-12 litre second^-1
   going on the experience with CaM, we put the fast (high affinity) sites first. We only know (Stemmer and Klee) that the affinity is < 70 nM. Assuming 10 nM at first, we get kf = 2.78e-8, kb = 1. Try 20 nM. kf = 7e-9, kb = 1
63. PP2B_slash_CaM_minus_Ca2_minus_bind_minus_CaNAB: CaNAB_minus_Ca4 [geometry] + CaM_minus_TR2_minus_Ca2 [geometry] <=> PP2B_slash_CaMCa2_minus_CANAB [geometry]
   rate = kf * CaNAB_minus_Ca4 * CaM_minus_TR2_minus_Ca2 - kb * PP2B_slash_CaMCa2_minus_CANAB
   with kf = 2.4e-13 litre^2 10^-6 mole^-1 second^-1, kb = 1e-12 litre second^-1
   Disabled. See notes for PP2B7.g
64. PP2B_slash_CaMCa3_minus_bind_minus_CaNAB: CaM_minus_Ca3 [geometry] + CaNAB_minus_Ca4 [geometry] <=> PP2B_slash_CaMCa3_minus_CaNAB [geometry]
   rate = kf * CaM_minus_Ca3 * CaNAB_minus_Ca4 - kb * PP2B_slash_CaMCa3_minus_CaNAB
   with kf = 2.238e-12 litre^2 10^-6 mole^-1 second^-1, kb = 1e-12 litre second^-1
65. PP2B_slash_CaMCa4_minus_bind_minus_CaNAB: CaM_minus_Ca4 [geometry] + CaNAB_minus_Ca4 [geometry] <=> PP2B_slash_CaMCa4_minus_CaNAB [geometry]
   rate = kf * CaM_minus_Ca4 * CaNAB_minus_Ca4 - kb * PP2B_slash_CaMCa4_minus_CaNAB
   with kf = 6e-10 litre^2 10^-6 mole^-1 second^-1, kb = 1e-12 litre second^-1
66. PKA_slash_cAMP_minus_bind_minus_site_minus_B1: PKA_slash_R2C2 [geometry] + cAMP [geometry] <=> PKA_slash_R2C2_minus_cAMP [geometry]
   rate = kf * PKA_slash_R2C2 * cAMP - kb * PKA_slash_R2C2_minus_cAMP
   with kf = 5.4e-11 litre^2 10^-6 mole^-1 second^-1, kb = 3.3e-11 litre second^-1
   Hasler et al FASEB J 6:2734-2741 1992 say Kd =1e-7M for type II, 5.6e-8 M for type I. Take mean which comes to 2e-13 #/cell Smith et al PNAS USA 78:3 1591-1595 1981 have better data. First kf/kb=2.1e7/M = 3.5e-5 (#/cell). Ogreid and Doskeland Febs Lett 129:2 287-292 1981 have figs suggesting time course of complete assoc is < 1 min.
67. PKA_slash_cAMP_minus_bind_minus_site_minus_B2: PKA_slash_R2C2_minus_cAMP [geometry] + cAMP [geometry] <=> PKA_slash_R2C2_minus_cAMP2 [geometry]
   rate = kf * PKA_slash_R2C2_minus_cAMP * cAMP - kb * PKA_slash_R2C2_minus_cAMP2
   with kf = 5.4e-11 litre^2 10^-6 mole^-1 second^-1, kb = 3.3e-11 litre second^-1
   For now let us set this to the same Km (1e-7M) as site B. This gives kf/kb = .7e-7M * 1e6 / (6e5^2) : 1/(6e5^2) = 2e-13:2.77e-12 Smith et al have better values. They say that this is cooperative, so the consts are now kf/kb =8.3e-4
68. PKA_slash_cAMP_minus_bind_minus_site_minus_A1: PKA_slash_R2C2_minus_cAMP2 [geometry] + cAMP [geometry] <=> PKA_slash_R2C2_minus_cAMP3 [geometry]
   rate = kf * PKA_slash_R2C2_minus_cAMP2 * cAMP - kb * PKA_slash_R2C2_minus_cAMP3
   with kf = 7.5e-11 litre^2 10^-6 mole^-1 second^-1, kb = 1.1e-10 litre second^-1
69. PKA_slash_cAMP_minus_bind_minus_site_minus_A2: cAMP [geometry] + PKA_slash_R2C2_minus_cAMP3 [geometry] <=> PKA_slash_R2C2_minus_cAMP4 [geometry]
   rate = kf * cAMP * PKA_slash_R2C2_minus_cAMP3 - kb * PKA_slash_R2C2_minus_cAMP4
   with kf = 7.5e-11 litre^2 10^-6 mole^-1 second^-1, kb = 3.25e-11 litre second^-1
70. PKA_slash_Release_minus_C1: PKA_slash_R2C2_minus_cAMP4 [geometry] <=> PKA_minus_active [geometry] + PKA_slash_R2C_minus_cAMP4 [geometry]
   rate = kf * PKA_slash_R2C2_minus_cAMP4 - kb * PKA_minus_active * PKA_slash_R2C_minus_cAMP4
   with kf = 6e-11 litre second^-1, kb = 1.8e-11 litre^2 10^-6 mole^-1 second^-1
   This has to be fast, as the activation of PKA by cAMP is also fast. kf was 10
71. PKA_slash_Release_minus_C2: PKA_slash_R2C_minus_cAMP4 [geometry] <=> PKA_minus_active [geometry] + PKA_slash_R2_minus_cAMP4 [geometry]
   rate = kf * PKA_slash_R2C_minus_cAMP4 - kb * PKA_minus_active * PKA_slash_R2_minus_cAMP4
   with kf = 6e-11 litre second^-1, kb = 1.8e-11 litre^2 10^-6 mole^-1 second^-1
72. PKA_slash_inhib_minus_PKA: PKA_minus_active [geometry] + PKA_slash_PKA_minus_inhibitor [geometry] <=> PKA_slash_inhibited_minus_PKA [geometry]
   rate = kf * PKA_minus_active * PKA_slash_PKA_minus_inhibitor - kb * PKA_slash_inhibited_minus_PKA
   with kf = 6e-11 litre^2 10^-6 mole^-1 second^-1, kb = 1e-12 litre second^-1
   This has to be set to zero for matching the expts in vitro. In vivo we need to consider the inhibition though. kf = 1e-5 kb = 1
73. AC_slash_CaM_minus_bind_minus_AC1: CaM_minus_Ca4 [geometry] + AC_slash_AC1 [geometry] <=> AC_slash_AC1_minus_CaM [geometry]
   rate = kf * CaM_minus_Ca4 * AC_slash_AC1 - kb * AC_slash_AC1_minus_CaM
   with kf = 4.99998e-11 litre^2 10^-6 mole^-1 second^-1, kb = 1e-12 litre second^-1
   Half-max at 20 nM CaM (Tang et al JBC 266:13 8595-8603 1991 kb/kf = 20 nM = 12000 #/cell so kf = kb/12000 = kb * 8.333e-5
74. AC_slash_dephosph_minus_AC2: AC_slash_AC2_star_ [geometry] <=> AC_slash_AC2 [geometry]
   rate = kf * AC_slash_AC2_star_ - kb * AC_slash_AC2
   with kf = 1e-13 litre second^-1, kb = 0 litre second^-1
   Random rate.
75. AC_slash_Gs_minus_bind_minus_AC2: AC_slash_AC2 [geometry] + Gs_minus_alpha [geometry] <=> AC_slash_AC2_minus_Gs [geometry]
   rate = kf * AC_slash_AC2 * Gs_minus_alpha - kb * AC_slash_AC2_minus_Gs
   with kf = 4.99998e-10 litre^2 10^-6 mole^-1 second^-1, kb = 1e-12 litre second^-1
   Half-max at around 3nM = kb/kf from fig 5 in Feinstein et al PNAS USA 88 10173-10177 1991 kf = kb/1800 = 5.56e-4 kb Ofer\'s thesis data indicates it is more like 2 nM. kf = kb/1200 = 8.33e-4
76. AC_slash_Gs_minus_bind_minus_AC1: Gs_minus_alpha [geometry] + AC_slash_AC1 [geometry] <=> AC_slash_AC1_minus_Gs [geometry]
   rate = kf * Gs_minus_alpha * AC_slash_AC1 - kb * AC_slash_AC1_minus_Gs
   with kf = 1.26e-10 litre^2 10^-6 mole^-1 second^-1, kb = 1e-12 litre second^-1
   Half-max 8nM from Tang et al JBC266:13 8595-8603 kb/kf = 8 nM = 4800#/cell so kf = kb * 2.08e-4
77. AC_slash_Gs_minus_bind_minus_AC2_star_: Gs_minus_alpha [geometry] + AC_slash_AC2_star_ [geometry] <=> AC_slash_AC2_star__minus_Gs [geometry]
   rate = kf * Gs_minus_alpha * AC_slash_AC2_star_ - kb * AC_slash_AC2_star__minus_Gs
   with kf = 8.3328e-10 litre^2 10^-6 mole^-1 second^-1, kb = 1e-12 litre second^-1
   kb/kf = 1.2 nM so kf = kb/720 = 1.3888 * kb.
78. AC_slash_dephosph_minus_PDE: AC_slash_cAMP_minus_PDE_star_ [geometry] <=> AC_slash_cAMP_minus_PDE [geometry]
   rate = kf * AC_slash_cAMP_minus_PDE_star_ - kb * AC_slash_cAMP_minus_PDE
   with kf = 1e-13 litre second^-1, kb = 0 litre second^-1
   The rates for this are poorly constrained. In adipocytes (probably a different PDE) the dephosphorylation is complete within 15 min, but there are no intermediate time points so it could be much faster. Identity of phosphatase etc is still unknown.
79. AC_slash_CaM_bind_PDE1: AC_slash_PDE1 [geometry] + CaM_minus_Ca4 [geometry] <=> AC_slash_CaM_dot_PDE1 [geometry]
   rate = kf * AC_slash_PDE1 * CaM_minus_Ca4 - kb * AC_slash_CaM_dot_PDE1
   with kf = 7.2e-10 litre^2 10^-6 mole^-1 second^-1, kb = 5e-12 litre second^-1
   For olf epi PDE1, affinity is 7 nM. Assume same for brain. Reaction should be pretty fast. Assume kb = 5/sec. Then kf = 5 / (0.007 * 6e5) = 1.2e-3
80. PKC_minus_active_slash_PKC_minus_act_minus_raf_1: MAPK_slash_craf_minus_1 [geometry] + PKC_minus_active [geometry] <=> PKC_minus_active_slash_PKC_minus_act_minus_raf_slash_PKC_minus_act_minus_raf_cplx [geometry]
   rate = k1 * MAPK_slash_craf_minus_1 * PKC_minus_active - k2 * PKC_minus_active_slash_PKC_minus_act_minus_raf_slash_PKC_minus_act_minus_raf_cplx
   with k1 = 3e-13 litre^2 10^-6 mole^-1 second^-1, k2 = 1.6e-11 litre second^-1
   Rate consts from Chen et al Biochem 32, 1032 (1993) k3 = k2 = 4 k1 = 9e-5 recalculated gives 1.666e-5, which is not very different. Looks like k3 is rate-limiting in this case: there is a huge amount of craf locked up in the enz complex. Let us assume a 10x higher Km, ie, lower affinity. k1 drops by 10x. Also changed k2 to 4x k3. Lowerd k1 to 1e-6 to balance 10X DAG sensitivity of PKC
81. PKC_minus_active_slash_PKC_minus_act_minus_raf_2: PKC_minus_active_slash_PKC_minus_act_minus_raf_slash_PKC_minus_act_minus_raf_cplx [geometry] => MAPK_slash_craf_minus_1_star_ [geometry] + PKC_minus_active [geometry]
   rate = k3 * PKC_minus_active_slash_PKC_minus_act_minus_raf_slash_PKC_minus_act_minus_raf_cplx
   with k3 = 4e-12 litre second^-1
82. PKC_minus_active_slash_PKC_minus_inact_minus_GAP_1: Ras_slash_GAP [geometry] + PKC_minus_active [geometry] <=> PKC_minus_active_slash_PKC_minus_inact_minus_GAP_slash_PKC_minus_inact_minus_GAP_cplx [geometry]
   rate = k1 * Ras_slash_GAP * PKC_minus_active - k2 * PKC_minus_active_slash_PKC_minus_inact_minus_GAP_slash_PKC_minus_inact_minus_GAP_cplx
   with k1 = 6e-12 litre^2 10^-6 mole^-1 second^-1, k2 = 1.6e-11 litre second^-1
   Rate consts copied from PCK-act-raf This reaction inactivates GAP. The idea is from the Boguski and McCormick review.
83. PKC_minus_active_slash_PKC_minus_inact_minus_GAP_2: PKC_minus_active_slash_PKC_minus_inact_minus_GAP_slash_PKC_minus_inact_minus_GAP_cplx [geometry] => Ras_slash_GAP_star_ [geometry] + PKC_minus_active [geometry]
   rate = k3 * PKC_minus_active_slash_PKC_minus_inact_minus_GAP_slash_PKC_minus_inact_minus_GAP_cplx
   with k3 = 4e-12 litre second^-1
84. PKC_minus_active_slash_PKC_minus_act_minus_GEF_1: Ras_slash_inact_minus_GEF [geometry] + PKC_minus_active [geometry] <=> PKC_minus_active_slash_PKC_minus_act_minus_GEF_slash_PKC_minus_act_minus_GEF_cplx [geometry]
   rate = k1 * Ras_slash_inact_minus_GEF * PKC_minus_active - k2 * PKC_minus_active_slash_PKC_minus_act_minus_GEF_slash_PKC_minus_act_minus_GEF_cplx
   with k1 = 6e-12 litre^2 10^-6 mole^-1 second^-1, k2 = 1.6e-11 litre second^-1
   Rate consts from PKC-act-raf. This reaction activates GEF. It can lead to at least 2X stim of ras, and a 2X stim of MAPK over and above that obtained via direct phosph of c-raf. Note that it is a push-pull reaction, and there is also a contribution through the phosphorylation and inactivation of GAPs. The original PKC-act-raf rate consts are too fast. We lower K1 by 10 X